EC 2.4.1.255: protein O-GlcNAc transferase (BRENDA) (part 2 of 7)
Reaction: UDP-N-acetyl-alpha-D-glucosamine + [protein]-L-serine = UDP + [protein]-3-O-(N-acetyl-beta-D-glucosaminyl)-L-serine

Substrates and products:
- DELTA859 is not able to bind and pull down OGT, indicates that the potential OGT-binding domain localized to within residues 639-859 in the C-terminus of OIP106; Rattus norvegicus [Iyer 2003]
- OGT-interacting proteins interact strongly with the tetratricopeptide repeat (TPR) domain of OGT, they are modified by O-GlcNAc and are excellent substrates of OGT; Rattus norvegicus [Iyer 2003]
- UDP-1-deoxy-1-thio-N-acetyl-alpha-D-glucosamine is no substrate; Homo sapiens, Xanthomonas campestris pv. campestris [Dorfmueller 2011, Dorfmueller 2010]
- a combination of size and conformational restriction defines sequence specificity in the -3 to +2 subsites of O-GlcNAc modification. Although the N-terminal tetratricopeptide repeats of OGT may have roles in substrate recognition, the sequence restriction imposed by the peptide-binding site makes a substantial contribution to O-GlcNAc site specificity; Homo sapiens [Pathak 2015]
- aspartate residues far from the active site drive O-GlcNAc transferase substrate selection; Homo sapiens [Joiner 2019]
- enzyme is able to hydrolyze UDP-GlcNAc; Synechococcus elongatus, Synechococcus elongatus PCC 7942 [Sokol 2015]
- heat shock protein 90 (Hsp90) is involved in the regulation of O-linked beta-N-acetylglucosamine transferase. Inhibition of Hsp90 by radicicol or 17-N-allylamino-17-demethoxygeldanamycin destabilizes the enzyme and dramatically reduces its half-life in primary cultures of endothelial cells; Bos taurus, Homo sapiens [Zhang 2012]
- modification occurs predominantly in a random coil region, with signature sequence, PPVS/TSATT, around the modification site (underlined, position 0). A substrate (peptide or protein) with Pro, Ala at position -2, and/or Val, Ala, Thr, Ser at position -1, and/or Ala, Ser, Pro, Thr, Gly at position +2 would have more chances for O-GlcNAcylation; Homo sapiens [Liu 2014]
- no activity with Tau protein; Homo sapiens [Shen 2012]
- no activity with UDP-GalNAc, UDP-D-glucose, UDP-D-galactose, and UDP-D-xylose; Mus musculus [Sakaidani 2012]
- p-nitrophenyl-beta-GalNAc or p-nitrophenyl-alpha-GlcNAc are no substrates. The cloned enzyme cleaves GlcNAc, but not GalNAc, from glycopeptides; Bos taurus [Gao 2001]
- the enzyme is not able to transfer UDP-glucose or UDP-2-dehydro-alpha-D-glucose to peptide and protein substrates; Homo sapiens [Lazarus 2012]
- the enzyme is quite promiscuous for its donor sugar substrates. It can endogenously modify proteins with both N-acetyl-glucosamine and glucose; Homo sapiens [Darabedian 2018]
- the substitution of the N-acyl group, deoxy modification of C6/C4-OH or epimerization of C4-OH of the GlcNAc in UDP-GlcNAc decrease its affinity to isoform short OGT. The backbone carbonyl oxygen of Leu653 and the hydroxyl group of Thr560 in sOGT contribute to the recognition of the sugar moiety via hydrogen bonds; Homo sapiens [Ma 2013]
- Ac4-5S-GlcNAc + [protein]-L-serine -> UDP + ? (the donor substrate analogues Ac4-5S-GlcNAc and benzyl-2-acetamido-2-deoxy-alpha-D-galactopyranoside, might reduce the flux through the hexosamine pathway and reduce the amount of intracellular UDP-GlcNAc with potential side effects on glycan synthesis); Homo sapiens [Trapannone 2016b]
- adhesin PsrP + UDP-GlcNAc -> ? + UDP (product: the core enzyme GtfA and co-activator GtfB form an OGT complex to glycosylate the first serine-rich repeat of adhesin PsrP (pneumococcal serine-rich repeat protein), which is involved in the infection and pathogenesis. Formation of the GtfA-GtfB complex is crucial for the O-GlcNAcylation activity); Streptococcus pneumoniae TIGR4, Streptococcus pneumoniae TIGR4 ATCC BAA-334 [Shi 2014]
- benzyl-2-acetamido-2-deoxy-alpha-D-galactopyranoside + [protein]-L-serine -> UDP + ? (the donor substrate analogues Ac4-5S-GlcNAc and benzyl-2-acetamido-2-deoxy-alpha-D-galactopyranoside, might reduce the flux through the hexosamine pathway and reduce the amount of intracellular UDP-GlcNAc with potential side effects on glycan synthesis); Homo sapiens [Trapannone 2016b]
- capsid protein of Plum pox virus + UDP-N-acetyl-D-glucosamine -> UDP + N-acetyl-D-glucosaminyl-[capsid protein of Plum pox virus]; Nicotiana benthamiana, Arabidopsis thaliana [Chen 2005, Scott 2006]
- casein kinase II + UDP-GlcNAc -> ? + UDP; Homo sapiens [Im 2016, Rodriguez 2015]
- casein kinase II + UDP-N-azidoacetylglucosamine -> ? + UDP; Homo sapiens [Rodriguez 2015]
- casein kinase II peptide + UDP-GlcNAc -> ? + UDP; Rattus norvegicus [Iyer 2003]
- casein kinase II peptide + UDP-GlcNAc much poorer substrate than Nup 62; products: UDP +; Homo sapiens [Lubas 2000]
- catalyzes the transfer of O-linked GlcNAc to serine/threonine residues of a variety of target proteins, many of which have been implicated in such diseases as diabetes and neurodegeneration; products: (not stated); Homo sapiens [Lazarus 2005]
- crystalline alpha + UDP-GlcNAc -> ? + UDP (i.e. small heat-shock protein crystalline alpha); Homo sapiens [Liu 2014]
- enzyme does not modify peptide YSDSGSTST, cAMP-dependent protein kinase A, casein kinase I, mitogen activated protein kinase (extracellular signal-regulated kinase 2), or calmodulin-dependent protein kinase II; products: (not stated); Homo sapiens [Lubas 2000]
- enzyme modifies nuclear pore proteins and transcription factors; products: (not stated); Homo sapiens [Lubas 2000]
- enzyme modifies the Plum pox virus capsid protein; products: (not stated); Arabidopsis thaliana [Scott 2006]
- GSK-3beta + UDP-GlcNAc rabbit skeletal muscle glycogen synthase kinase (GSK) -3beta; products: UDP +; Homo sapiens [Lubas 2000]
- KENSPCVTPVSTA + UDP-GlcNAc -> ? + UDP; Drosophila melanogaster [Mariappa 2015]
- KKKYPGGSTPVSSANMM + UDP-4-deoxy-GalNAc -> ? + UDP; Homo sapiens [Ma 2013]
- KKKYPGGSTPVSSANMM + UDP-4-deoxy-GlcNAc -> ? + UDP (22.2% yield); Homo sapiens [Ma 2013]
- KKKYPGGSTPVSSANMM + UDP-6-deoxy-GalNAc -> ? + UDP (37.7% yield); Homo sapiens [Ma 2013]
- KKKYPGGSTPVSSANMM + UDP-6-deoxy-GlcNAc -> ? + UDP (85% yield); Homo sapiens [Ma 2013]
- KKKYPGGSTPVSSANMM + UDP-GlcNAc -> ? + UDP (peptide acceptor derived from casein kinase II); Homo sapiens [Ma 2013]
- KKKYPGGSTPVSSANMM + UDP-GlcNAc -> UDP + ? (Pep-CKII, known natural substrate for OGT); Homo sapiens [Dehennaut 2008]
- KKKYPGGSTPVSSANMM + UDP-GlcNAz -> ? + UDP (peptide acceptor derived from casein kinase II); Homo sapiens [Ma 2013]
- KKKYPGGSTPVSSANMM + UDP-GlcNPr -> ? + UDP (the close vicinity between Met501 and the N-acyl group of GlcNPr, as well as the hydrophobic environment near Met501, are responsible for the selective binding of UDP-GlcNPr); Homo sapiens [Ma 2013]
- mitochondrial motor-adaptor protein milton + UDP-GlcNAc -> ? + UDP (product: mitochondrial motor-adaptor protein Milton is a required substrate for OGT to arrest mitochondrial motility by mapping and mutating the key O-GlcNAcylated serine residues); Rattus norvegicus [Pekkurnaz 2014]
- nucleoporin p62 + UDP-GlcNAc -> ? + UDP (high affinity substrate); Rattus norvegicus [Iyer 2003]
- nucleoporin p62 + UDP-N-azidoacetylglucosamine -> ? + UDP; Homo sapiens [Kim 2014]
- O-GlcNAc transferase, the enzyme that adds O-GlcNAc to proteins, exists in stable and active complexes with the serine/threonine phosphatases PP1beta and PP1gamma, enzymes that remove phosphate from proteins; products: (not stated); Rattus norvegicus [Wells 2004]
- OIP106 protein + UDP-GlcNAc -> O-GlcNAc-OIP106 protein + UDP (N-terminal deletions of OIP106 are generated as S-tagged constructs: DELTAnCC, DELTA491, DELTA639, DELTA859); Rattus norvegicus [Iyer 2003]
- RBL-2 + UDP-GlcNAc -> ? + UDP (acceptor RBL-2 is a key regulator of entry into cell division. Residue Ser420 is a possible O-GlcNAc site in RBL-2. Substitution of Ser 420 inhibits OGT activity); Homo sapiens [Shi 2016]
- UDP-GlcNAc + [YSPTSPSYSPTSPS]5 -> UDP + [Y-(GlcNAc)SP-(GlcNAc)TSPSYSP-(GlcNAc)TSPS]5; Rattus norvegicus [Kreppel 1999]
- UDP-GlcNAc + Abi2 protein -> UDP + N-acetly-D-glucosaminyl-[Abi2 protein]; Mus musculus [Alfaro 2012]
- UDP-GlcNAc + Abl2 protein -> UDP + N-acetly-D-glucosaminyl-[Ab12 protein]; Mus musculus [Alfaro 2012]
- UDP-GlcNAc + Ablim2 protein -> UDP + N-acetly-D-glucosaminyl-[Ablim2 protein]; Mus musculus [Alfaro 2012]
- UDP-GlcNAc + Add1 protein -> UDP + N-acetly-D-glucosaminyl-[Add1 protein]; Mus musculus [Alfaro 2012]
- UDP-GlcNAc + AIPVSREEK -> UDP + AIPV-(GlcNAc)SREEK; Rattus norvegicus [Kreppel 1999]
- UDP-GlcNAc + Amot protein -> UDP + N-acetly-D-glucosaminyl-[Amot protein]; Mus musculus [Alfaro 2012]
- UDP-GlcNAc + Arhgap32 protein -> UDP + N-acetly-D-glucosaminyl-[Arhgap32 protein]; Mus musculus [Alfaro 2012]
- UDP-GlcNAc + Atf2 protein -> UDP + N-acetly-D-glucosaminyl-[Atf2 protein]; Mus musculus [Alfaro 2012]
- UDP-GlcNAc + beta-amyloid associated protein -> GlcNAc-beta-amyloid associated protein + UDP; Rattus norvegicus [Okuyama 2003]
- UDP-GlcNAc + c-MYC intron binding protein 1 -> UDP + N-acetyl-D-gluosaminyl-[c-MYC intron binding protein 1]; Homo sapiens [Iwashita 2012]
- UDP-GlcNAc + calcium/calmodulin-dependent kinase IV -> UDP + N-acetyl-D-glucosaminyl-[calcium/calmodulin-dependent kinase IV]; Homo sapiens [Shen 2012]
- UDP-GlcNAc + CARM1 protein -> UDP + N-acetyl-D-glucosaminyl-[CARM1 protein]; Homo sapiens [Shen 2012]
- UDP-GlcNAc + CKII peptide -> UDP + N-acetyl-D-glucosaminyl-[CKII peptide]; Xanthomonas campestris, Danio rerio [Clarke 2008, Webster 2009]
- UDP-GlcNAc + CKII peptide -> UDP + N-acetylglucosaminyl-CKII alpha-peptide (PGGSTPVSSANMM); Rattus norvegicus [Maerz 2006]
- UDP-GlcNAc + Clasp2 protein -> UDP + N-acetly-D-glucosaminyl-[Clasp2 protein]; Mus musculus [Alfaro 2012]
- UDP-GlcNAc + Clip1 protein -> UDP + N-acetly-D-glucosaminyl-[Clip1 protein]; Mus musculus [Alfaro 2012]
- UDP-GlcNAc + Cnot4 protein -> UDP + N-acetly-D-glucosaminyl-[Cnot4 protein]; Mus musculus [Alfaro 2012]
- UDP-GlcNAc + Cnskr2 protein -> UDP + N-acetly-D-glucosaminyl-[Cnskr2 protein]; Mus musculus [Alfaro 2012]
- UDP-GlcNAc + Corp1b protein -> UDP + N-acetly-D-glucosaminyl-[Corp1b protein]; Mus musculus [Alfaro 2012]
- UDP-GlcNAc + Crtc1 protein -> UDP + N-acetly-D-glucosaminyl-[Crtc1 protein]; Mus musculus [Alfaro 2012]
- UDP-GlcNAc + CSNK1D -> CSNK1D-GlcNAc + UDP (putative OGT binding partner interact with OGT when co-expressed in yeast (yeast two-hybrid screen)); Homo sapiens [Cheung 2008]
- UDP-GlcNAc + DCTN1 -> DCTN1-GlcNAc + UDP (putative OGT binding partner interact with OGT when co-expressed in yeast (yeast two-hybrid screen)); Homo sapiens [Cheung 2008]
- UDP-GlcNAc + DELTA639 protein -> UDP + N-acetyl-D-glucosaminyl-[DELTA639 protein] (N-terminal truncation of OIP106, able to bind and pull down OGT, indicates that the potential OGT-binding domain localized to within residues 639-859 in the C-terminus of OIP106); Rattus norvegicus [Iyer 2003]
- UDP-GlcNAc + DELTAnCC protein -> UDP + N-acetyl-D-glucosaminyl-[DELTAnCC protein] (N-terminal truncation of OIP106, able to bind and pull down OGT, indicates that the potential OGT-binding domain localized to within residues 639-859 in the C-terminus of OIP106); Rattus norvegicus [Iyer 2003]
- UDP-GlcNAc + Dlgap2 protein -> UDP + N-acetly-D-glucosaminyl-[Dlgap2 protein]; Mus musculus [Alfaro 2012]
- UDP-GlcNAc + Dvl1 protein -> UDP + N-acetly-D-glucosaminyl-[Dv11 protein]; Mus musculus [Alfaro 2012]
- UDP-GlcNAc + dynamin-related protein 1 -> UDP + dynamin-related protein 1-GlcNAc (dynamin-related protein 1 is O-linked-N-acetyl-glucosamine-glycosylated at threonine 585 and 586); Rattus norvegicus [Gawlowski 2012]
- UDP-GlcNAc + Enah protein -> UDP + N-acetly-D-glucosaminyl-[Enah protein]; Mus musculus [Alfaro 2012]
- UDP-GlcNAc + Foxk2 protein -> UDP + N-acetly-D-glucosaminyl-[Foxk2 protein]; Mus musculus [Alfaro 2012]
- UDP-GlcNAc + Foxp1 protein -> UDP + N-acetly-D-glucosaminyl-[Foxp1 protein]; Mus musculus [Alfaro 2012]
- UDP-GlcNAc + Frs3 protein -> UDP + N-acetly-D-glucosaminyl-[Frs3 protein]; Mus musculus [Alfaro 2012]
- UDP-GlcNAc + glutathione S-transferase -> glutathione S-transferase-GlcNAc + UDP; Mus musculus, Rattus norvegicus [Cheung 2008]
- UDP-GlcNAc + glutathione S-transferase-CARM1 -> glutathione S-transferase-CARM1-GlcNAc + UDP; Mus musculus, Rattus norvegicus [Cheung 2008]
- UDP-GlcNAc + glutathione S-transferase-MYPT1 -> glutathione S-transferase-MYPT1-GlcNAc + UDP; Mus musculus, Rattus norvegicus [Cheung 2008]
- UDP-GlcNAc + H2O -> UDP + GlcNAc; Streptococcus pneumoniae TIGR4, Streptococcus pneumoniae TIGR4 ATCC BAA-334 [Shi 2014]
- UDP-GlcNAc + host cell factor C1 -> UDP + N-acetyl-D-gluosaminyl-[host cell factor C1] (the enzyme both O-GlcNAcylates the HCF-1N subunit and directly cleaves the host cell factor-1PRO repeat); Homo sapiens [Capotosti 2011]
- UDP-GlcNAc + ITISETPSSTTTTQITK -> UDP + ITI-(GlcNAc)SETPSSTTTTQITK; Rattus norvegicus [Kreppel 1999]
- UDP-GlcNAc + KKFELLPTPPLSPSRR -> UDP + KKFELLP-(GlcNAc)TPPLSPSRR; Rattus norvegicus [Kreppel 1999]
- UDP-GlcNAc + Mamld1 protein -> UDP + N-acetly-D-glucosaminyl-[Mamld1 protein]; Mus musculus [Alfaro 2012]
- UDP-GlcNAc + MYPT1 -> MYPT1-GlcNAc + UDP (putative OGT binding partner interact with OGT when co-expressed in yeast (yeast two-hybrid screen)); Homo sapiens [Cheung 2008]
- UDP-GlcNAc + Nav1 protein -> UDP + N-acetly-D-glucosaminyl-[Nav1 protein]; Mus musculus [Alfaro 2012]
- UDP-GlcNAc + Ncoa1 protein -> UDP + N-acetly-D-glucosaminyl-[Ncoa1 protein]; Mus musculus [Alfaro 2012]
- UDP-GlcNAc + Ncoa2 protein -> UDP + N-acetly-D-glucosaminyl-[Ncoa2 protein]; Mus musculus [Alfaro 2012]
- UDP-GlcNAc + Ncoa5 protein -> UDP + N-acetly-D-glucosaminyl-[Ncoa5 protein]; Mus musculus [Alfaro 2012]
- UDP-GlcNAc + NFATc1 -> O-GlcNAc-NFATc1 + UDP; Homo sapiens [Golks 2007]
- UDP-GlcNAc + Nfia protein -> UDP + N-acetly-D-glucosaminyl-[Nfia protein]; Mus musculus [Alfaro 2012]
- UDP-GlcNAc + Notch epidermal growth factor 20 repeat -> UDP + N-acetyl-D-gluosaminyl-[Notch epidermal growth factor 20 repeat]; Mus musculus [Sakaidani 2012]
- UDP-GlcNAc + Nr3c1 protein -> UDP + N-acetly-D-glucosaminyl-[Nr3c1 protein]; Mus musculus [Alfaro 2012]
- UDP-GlcNAc + Nup 62 protein -> UDP +; Homo sapiens [Lubas 2000]
- UDP-GlcNAc + Nup62 protein -> UDP + N-acetyl-D-glucosaminyl-[Nup62 protein]; Homo sapiens [Shen 2012]
- UDP-GlcNAc + Nup62 protein -> UDP + N-acetyl-D-glucosmainyl-[Nup62 protein]; Homo sapiens [Lazarus 2005, Lazarus 2006, Gross 2005]
- UDP-GlcNAc + Nup62 protein -> UDP + N-acetyl-D-glucosmainyl-[Nup62 protein] (control substrate); Homo sapiens [Golks 2007]
- UDP-GlcNAc + O-GlcNAcase -> O-GlcNAcase-GlcNAc + UDP; Mus musculus [Cheung 2008]
- UDP-GlcNAc + p62 protein -> UDP + N-acetyl-D-glucosaminyl-[p62 protein]; Rattus norvegicus [Liu 2012]
- UDP-GlcNAc + PGC-1alpha -> UDP + N-acetyl-D-gluosaminyl-[PGC-1alpha]; Homo sapiens [Ruan 2012]
- UDP-GlcNAc + PGGSTPVS(PO3)-SANMM -> ? + UDP; Rattus norvegicus [Wells 2004]
- UDP-GlcNAc + PGGSTPVSSANMM -> UDP + PGGSTPV-(GlcNAc)SSANMM (PGGSTPVSSANMM is the best acceptor); Rattus norvegicus [Kreppel 1999]
- UDP-GlcNAc + Plec protein -> UDP + N-acetly-D-glucosaminyl-[Plec protein]; Mus musculus [Alfaro 2012]
- UDP-GlcNAc + Psd3 protein -> UDP + N-acetly-D-glucosaminyl-[Psd3 protein]; Mus musculus [Alfaro 2012]
- UDP-GlcNAc + Rapgef2 protein -> UDP + N-acetly-D-glucosaminyl-[Rapgef2 protein]; Mus musculus [Alfaro 2012]
- UDP-GlcNAc + Rasgrf2 protein -> UDP + N-acetly-D-glucosaminyl-[Rasgrf2 protein]; Mus musculus [Alfaro 2012]
- UDP-GlcNAc + SAP130 -> SAP130-GlcNAc + UDP (putative OGT binding partner interact with OGT when co-expressed in yeast (yeast two-hybrid screen)); Homo sapiens [Cheung 2008]
- UDP-GlcNAc + Sirt2 protein -> UDP + N-acetly-D-glucosaminyl-[Sirt2 protein]; Mus musculus [Alfaro 2012]
- UDP-GlcNAc + Ss18l1 protein -> UDP + N-acetly-D-glucosaminyl-[Ss1811 protein]; Mus musculus [Alfaro 2012]
- UDP-GlcNAc + Stat3 protein -> UDP + N-acetly-D-glucosaminyl-[Stat3 protein]; Mus musculus [Alfaro 2012]
- UDP-GlcNAc + Tab1 protein -> UDP + N-acetly-D-glucosaminyl-[Tab1 protein]; Mus musculus [Alfaro 2012]
- UDP-GlcNAc + TAB1 protein -> UDP + N-acetyl-D-glucosaminyl-[TAB1 protein]; Xanthomonas campestris, Homo sapiens [Clarke 2008, Shen 2012]
- UDP-GlcNAc + tau protein -> GlcNAc-tau protein + UDP; Rattus norvegicus [Okuyama 2003]
- UDP-GlcNAc + Tbr1 protein -> UDP + N-acetly-D-glucosaminyl-[Tbr1 protein]; Mus musculus [Alfaro 2012]
- UDP-GlcNAc + Tle4 protein -> UDP + N-acetly-D-glucosaminyl-[Tle4 protein]; Mus musculus [Alfaro 2012]
- UDP-GlcNAc + Tnik protein -> UDP + N-acetly-D-glucosaminyl-[Tnik protein]; Mus musculus [Alfaro 2012]
- UDP-GlcNAc + TRAK1 protein -> UDP + N-acetyl-D-glucosaminyl-[TRAK1 protein]; Mus musculus [Cheung 2008]
- UDP-GlcNAc + TRAK1 protein -> UDP + N-acetyl-D-glucosaminyl-[TRAK1 protein] (putative OGT binding partner interact with OGT when co-expressed in yeast (yeast two-hybrid screen)); Homo sapiens [Cheung 2008]
- UDP-GlcNAc + transcription factor FoxM1 -> O-GlcNAc-transcription factor FoxM1 + UDP; Homo sapiens [Caldwell 2010]
- UDP-GlcNAc + transcription factor NFAT -> UDP + N-acetyl-D-glucosaminyl-[transcription factor NFAT]; Homo sapiens [Golks 2007]
- UDP-GlcNAc + transcription factor NFkappaB -> UDP + N-acetyl-D-glucosaminyl-[transcription factor NFkappaB]; Homo sapiens [Golks 2007]
- UDP-GlcNAc + YPGGSTPVSSANMM -> UDP + YPGGSTPVS-3-O-(N-acetyl-D-glucosaminyl)-SANMM; Homo sapiens [Lazarus 2011]
- UDP-GlcNAc + YSDSPSTST -> UDP + ?; Rattus norvegicus [Kreppel 1999]
- UDP-GlcNAc + YSDSPSTST -> UDP + ? (highly specific synthetic peptide assay, affinity of the enzyme for UDP-GlcNAc is high and for the peptide substrate, YSDSPSTST, is only moderate); Rattus norvegicus [Haltiwanger 1992]
- UDP-GlcNAc + YSDSPSTST -> UDP + GlcNAc-YSDSPSTST; Rattus norvegicus [Akimoto 2001]
- UDP-GlcNAc + YSDSPSTST -> YSDSP-(GlcNAc)STST + UDP (coupled enzyme assay of C-654); Homo sapiens [Zhang 2009]
- UDP-GlcNAc + YSPTSPSYSPTSPS -> UDP + Y-(GlcNAc)SPT-(GlcNAc)SPSYSPT-(GlcNAc)SPS (YSPTSPSYSPTSPS is a poor substrate); Rattus norvegicus [Kreppel 1999]
- UDP-GlcNAc + Znf532 protein -> UDP + N-acetly-D-glucosaminyl-[Znf532 protein]; Mus musculus [Alfaro 2012]
- UDP-GlcNAc DELTA491 protein -> UDP + N-acetyl-D-glucosaminyl-[DELTA491 protein] (N-terminal truncation of OIP106, able to bind and pull down OGT, indicates that the potential OGT-binding domain localized to within residues 639-859 in the C-terminus of OIP106); Rattus norvegicus [Iyer 2003]
- UDP-N-acetyl-alpha-D-glucosamine + [Nup62 protein]-L-serine -> UDP + [Nup62 protein]-3-O-(N-acetyl-beta-D-glucosaminyl)-L-serine; Homo sapiens [Lazarus 2006]
- UDP-N-acetyl-alpha-D-glucosamine + [octamer-binding protein 4]-L-serine -> UDP + [protein]-3-O-(N-acetyl-beta-D-glucosaminyl)-L-serine; Homo sapiens [Constable 2017]
- UDP-N-acetyl-alpha-D-glucosamine + [octamer-binding protein 4]-L-threonine -> UDP + [protein]-3-O-(N-acetyl-beta-D-glucosaminyl)-L-threonine; Homo sapiens [Constable 2017]
- UDP-N-acetyl-alpha-D-glucosamine + [protein]-L-serine -> UDP + [protein]-3-O-(N-acetyl-beta-D-glucosaminyl)-L-serine (Lys634, Asn838, Gln839, Lys842, His901, and Asp925 play an important role in stabilizing UDP at the active site of the enzyme via hydrogen bonds and pi-pi interactions. The binding free energy of the UDP-enzyme complex is mainly constituted by electrostatic interactions and side chain effects. The uridine diphosphate release mechanism is studied); Homo sapiens [She 2019]
- UDP-N-acetyl-alpha-D-glucosamine + [protein]-L-serine -> UDP + [protein]-3-O-(N-acetyl-beta-D-glucosaminyl)-L-serine (the enzyme recognizes the majority of its substrates by binding them to the asparagine ladder within the lumen of superhelical tetratricopeptide repeat (TPR) domain of the enzyme); Homo sapiens [Levine 2018]
- UDP-N-acetyl-alpha-D-glucosamine + [protein]-L-threonine -> UDP + [protein]-3-O-(N-acetyl-beta-D-glucosaminyl)-L-threonine (Lys634, Asn838, Gln839, Lys842, His901, and Asp925 play an important role in stabilizing UDP at the active site of the enzyme via hydrogen bonds and pi-pi interactions. The binding free energy of the UDP-enzyme complex is mainly constituted by electrostatic interactions and side chain effects. The uridine diphosphate release mechanism is studied); Homo sapiens [She 2019]
- UDP-N-acetyl-alpha-D-glucosamine + [protein]-L-threonine -> UDP + [protein]-3-O-(N-acetyl-beta-D-glucosaminyl)-L-threonine (the enzyme recognizes the majority of its substrates by binding them to the asparagine ladder within the lumen of superhelical tetratricopeptide repeat (TPR) domain of the enzyme); Homo sapiens [Levine 2018]
- UDP-N-acetyl-alpha-D-glucosamine + FITC-YAVVPVSK peptide -> UDP + ?; Homo sapiens [Liu 2019]
- UDP-N-acetyl-D-glucosamine + [protein]-L-serine -> ? (UDP-N-acetyl-5-deoxy-5-thio-alpha-D-glucosamine is a very poor (3200times slower) donor substrate compared to UDP-N-acetyl-D-glucosamine); Homo sapiens [Lazarus 2012]
- UDP-N-acetyl-D-glucosamine + [protein]-L-serine -> UDP + [protein]-3-O-(N-acetyl-D-glucosaminyl)-L-serine (the enzyme transfers N-acetylglucosamine from the sugar donor UDP-GlcNAc onto specific serine or threonine residues of nucleocytoplasmic proteins with inversion of configuration at the anomeric center); Homo sapiens [Lazarus 2012]
- UDP-N-acetyl-D-glucosamine + [protein]-L-serine -> UDP + [protein]-O3-(N-acetyl-D-glucosaminyl)-L-serine; Xanthomonas campestris [Martinez-Fleites 2008]
- UDP-N-acetyl-D-glucosamine + [protein]-L-threonine -> UDP + [protein]-O3-(N-acetyl-D-glucosaminyl)-L-threonine; Xanthomonas campestris [Martinez-Fleites 2008]
- UDP-N-acetyl-D-glucosamine + KKKYPGGSTPVSSANMM -> UDP + ?; Homo sapiens [Jiang 2012]
- UDP-N-acetyl-D-glucosamine + YPGGSTPVSSANMM -> UDP + YPGGSTPVS-3-O-(N-acetyl-D-glucosaminyl)-SANMM; Homo sapiens [Tvaroska 2012]
- YSDSPSTST + UDP-GlcNAc -> UDP +; Homo sapiens [Lubas 2000]
- YSDSPSTST + UDP-GlcNAc -> UDP + ?; Homo sapiens [Dorfmueller 2011]

References:
[Haltiwanger 1992] Haltiwanger, R.S.; Blomberg, M.A.; Hart, G.W. Glycosylation of nuclear and cytoplasmic proteins. Purification and characterization of a uridine diphospho-N-acetylglucosamine:polypeptide beta-N-acetylglucosaminyltransferase (1992), J. Biol. Chem., 267, 9005-9013.
[Lubas 2000] Lubas, W.A.; Hanover, J.A. Functional expression of O-linked GlcNAc transferase: domain structure and substrate specificity (2000), J. Biol. Chem., 275, 10983-10988.
[Wells 2004] Wells, L.; Kreppel, L.K.; Comer, F.I.; Wadzinski, B.E.; Hart, G.W. O-GlcNAc transferase is in a functional complex with protein phosphatase 1 catalytic subunits (2004), J. Biol. Chem., 279, 38466-38470.
[Lazarus 2005] Lazarus, B.D.; Roos, M.D.; Hanover, J.A. Mutational analysis of the catalytic domain of O-linked N-acetylglucosaminyl transferase (2005), J. Biol. Chem., 280, 35537-35544.
[Chen 2005] Chen, D.; Juarez, S.; Hartweck, L.; Alamillo, J.M.; Simon-Mateo, C.; Perez, J.J.; Fernandez-Fernandez, M.R.; Olszewski, N.E.; Garcia, J.A. Identification of secret agent as the O-GlcNAc transferase that participates in Plum pox virus infection (2005), J. Virol., 79, 9381-9387.
[Scott 2006] Scott, C.L.; Hartweck, L.M.; de Jesus Perez, J.; Chen, D.; Garcia, J.A.; Olszewski, N.E. SECRET AGENT, an Arabidopsis thaliana O-GlcNAc transferase, modifies the Plum pox virus capsid protein (2006), FEBS Lett., 580, 5829-5835.
[Maerz 2006] Maerz, P.; Stetefeld, J.; Bendfeldt, K.; Nitsch, C.; Reinstein, J.; Shoeman, R.L.; Dimitriades-Schmutz, B.; Schwager, M.; Leiser, D.; Ozcan, S.; Otten, U.; Ozbek, S. Ataxin-10 interacts with O-linked beta-N-acetylglucosamine transferase in the brain (2006), J. Biol. Chem., 281, 20263-20270.
[Dehennaut 2008] Dehennaut, V.; Hanoulle, X.; Bodart, J.F.; Vilain, J.P.; Michalski, J.C.; Landrieu, I.; Lippens, G.; Lefebvre, T. Microinjection of recombinant O-GlcNAc transferase potentiates Xenopus oocytes M-phase entry (2008), Biochem. Biophys. Res. Commun., 369, 539-546.
[Clarke 2008] Clarke, A.J.; Hurtado-Guerrero, R.; Pathak, S.; Schuettelkopf, A.W.; Borodkin, V.; Shepherd, S.M.; Ibrahim, A.F.; van Aalten, D.M. Structural insights into mechanism and specificity of O-GlcNAc transferase (2008), EMBO J., 27, 2780-2788.
[Martinez-Fleites 2008] Martinez-Fleites, C.; Macauley, M.S.; He, Y.; Shen, D.L.; Vocadlo, D.J.; Davies, G.J. Structure of an O-GlcNAc transferase homolog provides insight into intracellular glycosylation (2008), Nat. Struct. Mol. Biol., 15, 764-765.
[Akimoto 2001] Akimoto, Y.; Kreppel, L.K.; Hirano, H.; Hart, G.W. Hyperglycemia and the O-GlcNAc transferase in rat aortic smooth muscle cells: elevated expression and altered patterns of O-GlcNAcylation (2001), Arch. Biochem. Biophys., 389, 166-175.
[Zhang 2009] Zhang, L.; Ren, F.; Li, J.; Ma, X.; Wang, P. A modified coupled enzyme method for O-linked GlcNAc transferase activity assay (2009), Biol. Proced. Online, 11, 170-183.
[Webster 2009] Webster, D.M.; Teo, C.F.; Sun, Y.; Wloga, D.; Gay, S.; Klonowski, K.D.; Wells, L.; Dougan, S.T. O-GlcNAc modifications regulate cell survival and epiboly during zebrafish development (2009), BMC Dev. Biol., 9, 28.
[Golks 2007] Golks, A.; Tran, T.T.; Goetschy, J.F.; Guerini, D. Requirement for O-linked N-acetylglucosaminyltransferase in lymphocytes activation (2007), EMBO J., 26, 4368-4379.
[Lazarus 2006] Lazarus, B.D.; Love, D.C.; Hanover, J.A. Recombinant O-GlcNAc transferase isoforms: identification of O-GlcNAcase, yes tyrosine kinase, and tau as isoform-specific substrates (2006), Glycobiology, 16, 415-421.
[Gross 2005] Gross, B.J.; Kraybill, B.C.; Walker, S. Discovery of O-GlcNAc transferase inhibitors (2005), J. Am. Chem. Soc., 127, 14588-14589.
[Kreppel 1999] Kreppel, L.K.; Hart, G.W. Regulation of a cytosolic and nuclear O-GlcNAc transferase. Role of the tetratricopeptide repeats (1999), J. Biol. Chem., 274, 32015-32022.
[Gao 2001] Gao, Y.; Wells, L.; Comer, F.I.; Parker, G.J.; Hart, G.W. Dynamic O-glycosylation of nuclear and cytosolic proteins: cloning and characterization of a neutral, cytosolic beta-N-acetylglucosaminidase from human brain (2001), J. Biol. Chem., 276, 9838-9845.
[Iyer 2003] Iyer, S.P.; Hart, G.W. Roles of the tetratricopeptide repeat domain in O-GlcNAc transferase targeting and protein substrate specificity (2003), J. Biol. Chem., 278, 24608-24616.
[Cheung 2008] Cheung, W.D.; Sakabe, K.; Housley, M.P.; Dias, W.B.; Hart, G.W. O-linked beta-N-acetylglucosaminyltransferase substrate specificity is regulated by myosin phosphatase targeting and other interacting proteins (2008), J. Biol. Chem., 283, 33935-33941.
[Okuyama 2003] Okuyama, R.; Marshall, S. UDP-N-acetylglucosaminyl transferase (OGT) in brain tissue: temperature sensitivity and subcellular distribution of cytosolic and nuclear enzyme (2003), J. Neurochem., 86, 1271-1280.
[Caldwell 2010] Caldwell, S.A.; Jackson, S.R.; Shahriari, K.S.; Lynch, T.P.; Sethi, G.; Walker, S.; Vosseller, K.; Reginato, M.J. Nutrient sensor O-GlcNAc transferase regulates breast cancer tumorigenesis through targeting of the oncogenic transcription factor FoxM1 (2010), Oncogene, 29, 2831-2842.
[Dorfmueller 2011] Dorfmueller, H.C.; Borodkin, V.S.; Blair, D.E.; Pathak, S.; Navratilova, I.; van Aalten, D.M. Substrate and product analogues as human O-GlcNAc transferase inhibitors (2011), Amino Acids, 40, 781-972.
[Dorfmueller 2010] Dorfmueller, H.C.; Borodkin, V.S.; Blair, D.E.; Pathak, S.; Navratilova, I.; van Aalten, D.M. Substrate and product analogues as human O-GlcNAc transferase inhibitors (2010), Amino Acids, 40, 781-792.
[Zhang 2012] Zhang, F.; Snead, C.M.; Catravas, J.D. Hsp90 regulates O-linked beta-N-acetylglucosamine transferase: a novel mechanism of modulation of protein O-linked beta-N-acetylglucosamine modification in endothelial cells (2012), Am. J. Physiol. Cell Physiol., 302, C1786-C1796.
[Sakaidani 2012] Sakaidani, Y.; Ichiyanagi, N.; Saito, C.; Nomura, T.; Ito, M.; Nishio, Y.; Nadano, D.; Matsuda, T.; Furukawa, K.; Okajima, T. O-linked-N-acetylglucosamine modification of mammalian Notch receptors by an atypical O-GlcNAc transferase Eogt1 (2012), Biochem. Biophys. Res. Commun., 419, 14-19.
[Ruan 2012] Ruan, H.B.; Han, X.; Li, M.D.; Singh, J.P.; Qian, K.; Azarhoush, S.; Zhao, L.; Bennett, A.M.; Samuel, V.T.; Wu, J.; Yates, J.R.; Yang, X. O-GlcNAc transferase/host cell factor C1 complex regulates gluconeogenesis by modulating PGC-1alpha stability (2012), Cell Metab., 16, 226-237.
[Capotosti 2011] Capotosti, F.; Guernier, S.; Lammers, F.; Waridel, P.; Cai, Y.; Jin, J.; Conaway, J.W.; Conaway, R.C.; Herr, W. O-GlcNAc transferase catalyzes site-specific proteolysis of HCF-1 (2011), Cell, 144, 376-388.
[Tvaroska 2012] Tvaroska, I.; Kozmon, S.; Wimmerova, M.; Koca, J. Substrate-assisted catalytic mechanism of O-GlcNAc transferase discovered by quantum mechanics/molecular mechanics investigation (2012), J. Am. Chem. Soc., 134, 15563-15571.
[Shen 2012] Shen, D.L.; Gloster, T.M.; Yuzwa, S.A.; Vocadlo, D.J. Insights into O-linked N-acetylglucosamine (O-GlcNAc) processing and dynamics through kinetic analysis of O-GlcNAc transferase and O-GlcNAcase activity on protein substrates (2012), J. Biol. Chem., 287, 15395-15408.
[Gawlowski 2012] Gawlowski, T.; Suarez, J.; Scott, B.; Torres-Gonzalez, M.; Wang, H.; Schwappacher, R.; Han, X.; Yates, J.R.; Hoshijima, M.; Dillmann, W. Modulation of dynamin-related protein 1 (DRP1) function by increased O-linked-beta-N-acetylglucosamine modification (O-GlcNAc) in cardiac myocytes (2012), J. Biol. Chem., 287, 30024-30034.
[Iwashita 2012] Iwashita, Y.; Fukuchi, N.; Waki, M.; Hayashi, K.; Tahira, T. Genome-wide repression of NF-kappaB target genes by transcription factor MIBP1 and its modulation by O-linked beta-N-acetylglucosamine (O-GlcNAc) transferase (2012), J. Biol. Chem., 287, 9887-9900.
[Jiang 2012] Jiang, J.; Lazarus, M.B.; Pasquina, L.; Sliz, P.; Walker, S. A neutral diphosphate mimic crosslinks the active site of human O-GlcNAc transferase (2012), Nat. Chem. Biol., 8, 72-77.
[Lazarus 2012] Lazarus, M.B.; Jiang, J.; Gloster, T.M.; Zandberg, W.F.; Whitworth, G.E.; Vocadlo, D.J.; Walker, S. Structural snapshots of the reaction coordinate for O-GlcNAc transferase (2012), Nat. Chem. Biol., 8, 966-968.
[Lazarus 2011] Lazarus, M.; Nam, Y.; Jiang, J.; Sliz, P.; Walker, S. Structure of human O-GlcNAc transferase and its complex with a peptide substrate (2011), Nature, 469, 564-569.
[Liu 2012] Liu, Y.; Li, X.; Yu, Y.; Shi, J.; Liang, Z.; Run, X.; Li, Y.; Dai, C.L.; Grundke-Iqbal, I.; Iqbal, K.; Liu, F.; Gong, C.X. Developmental regulation of protein O-GlcNAcylation, O-GlcNAc transferase, and O-GlcNAcase in mammalian brain (2012), PLoS ONE, 7, e43724.
[Alfaro 2012] Alfaro, J.F.; Gong, C.X.; Monroe, M.E.; Aldrich, J.T.; Clauss, T.R.; Purvine, S.O.; Wang, Z.; Camp, D.G.; Shabanowitz, J.; Stanley, P.; Hart, G.W.; Hunt, D.F.; Yang, F.; Smith, R.D. Tandem mass spectrometry identifies many mouse brain O-GlcNAcylated proteins including EGF domain-specific O-GlcNAc transferase targets (2012), Proc. Natl. Acad. Sci. USA, 109, 7280-7285.
[Kim 2014] Kim, E.J.; Abramowitz, L.K.; Bond, M.R.; Love, D.C.; Kang, D.W.; Leucke, H.F.; Kang, D.W.; Ahn, J.S.; Hanover, J.A. Versatile O-GlcNAc transferase assay for high-throughput identification of enzyme variants, substrates, and inhibitors (2014), Bioconjug. Chem., 25, 1025-1030.
[Im 2016] Im, J. Synthesis of a benzene-containing C1-phosphonate analogue of UDP-GlcNAc for the inhibition of O-GlcNAc transferase (2016), Bull. Korean Chem. Soc., 37, 7-12.
[Pekkurnaz 2014] Pekkurnaz, G.; Trinidad, J.C.; Wang, X.; Kong, D.; Schwarz, T.L. Glucose regulates mitochondrial motility via Milton modification by O-GlcNAc transferase (2014), Cell, 158, 54-68.
[Liu 2014] Liu, X.; Li, L.; Wang, Y.; Yan, H.; Ma, X.; Wang, P.G.; Zhang, L. A peptide panel investigation reveals the acceptor specificity of O-GlcNAc transferase (2014), FASEB J., 28, 3362-3372.
[Sokol 2015] Sokol, K.A.; Olszewski, N.E. The putative eukaryote-like O-GlcNAc transferase of the cyanobacterium Synechococcus elongatus PCC 7942 hydrolyzes UDP-GlcNAc and is involved in multiple cellular processes (2015), J. Bacteriol., 197, 354-361.
[Shi 2014] Shi, W.W.; Jiang, Y.L.; Zhu, F.; Yang, Y.H.; Shao, Q.Y.; Yang, H.B.; Ren, Y.M.; Wu, H.; Chen, Y.; Zhou, C.Z. Structure of a novel O-linked N-acetyl-D-glucosamine (O-GlcNAc) transferase, GtfA, reveals insights into the glycosylation of pneumococcal serine-rich repeat adhesins (2014), J. Biol. Chem., 289, 20898-20907.
[Rodriguez 2015] Rodriguez, A.C.; Yu, S.H.; Li, B.; Zegzouti, H.; Kohler, J.J. Enhanced transfer of a photocross-linking N-acetylglucosamine (GlcNAc) analog by an O-GlcNAc transferase mutant with converted substrate specificity (2015), J. Biol. Chem., 290, 22638-22648.
[Pathak 2015] Pathak, S.; Alonso, J.; Schimpl, M.; Rafie, K.; Blair, D.; Borodkin, V.; Schttelkopf, A.; Albarbarawi, O.; Van Aalten, D. The active site of O-GlcNAc transferase imposes constraints on substrate sequence (2015), Nat. Struct. Mol. Biol., 22, 744-749.
[Mariappa 2015] Mariappa, D.; Zheng, X.; Schimpl, M.; Raimi, O.; Ferenbach, A.; Müller, H.; Van Aalten, D. Dual functionality of O-GlcNAc transferase is required for Drosophila development (2015), Open Biology, 5, 15023.
[Shi 2016] Shi, J.; Sharif, S.; Ruijtenbeek, R.; Pieters, R.J. Activity based high-throughput screening for novel O-GlcNAc transferase substrates using a dynamic peptide microarray (2016), PLoS ONE, 11, e0151085.
[Ma 2013] Ma, X.; Liu, P.; Yan, H.; Sun, H.; Liu, X.; Zhou, F.; Li, L.; Chen, Y.; Muthana, M.M.; Chen, X.; Wang, P.G.; Zhang, L. Substrate specificity provides insights into the sugar donor recognition mechanism of O-GlcNAc transferase (OGT) (2013), PLoS ONE, 8, e63452.
[Trapannone 2016b] Trapannone, R.; Rafie, K.; van Aalten, D.M. O-GlcNAc transferase inhibitors current tools and future challenges (2016), Biochem. Soc. Trans., 44, 88-93 .
[She 2019] She, N.; Zhao, Y.; Hao, J.; Xie, S.; Wang, C. Uridine diphosphate release mechanism in O-N-acetylglucosamine (O-GlcNAc) transferase catalysis (2019), Biochim. Biophys. Acta Gen. Subj., 1863, 609-622 .
[Constable 2017] Constable, S.; Lim, J.M.; Vaidyanathan, K.; Wells, L. O-GlcNAc transferase regulates transcriptional activity of human Oct4 (2017), Glycobiology, 27, 927-937 .
[Levine 2018] Levine, Z.G.; Fan, C.; Melicher, M.S.; Orman, M.; Benjamin, T.; Walker, S. O-GlcNAc transferase recognizes protein substrates using an asparagine ladder in the tetratricopeptide repeat (TPR) superhelix (2018), J. Am. Chem. Soc., 140, 3510-3513 .
[Darabedian 2018] Darabedian, N.; Gao, J.; Chuh, K.N.; Woo, C.M.; Pratt, M.R. The metabolic chemical reporter 6-azido-6-deoxy-glucose further reveals the substrate promiscuity of O-GlcNAc transferase and catalyzes the discovery of intracellular protein modification by O-glucose (2018), J. Am. Chem. Soc., 140, 7092-7100 .
[Joiner 2019] Joiner, C.M.; Levine, Z.G.; Aonbangkhen, C.; Woo, C.M.; Walker, S. Aspartate residues far from the active site drive O-GlcNAc transferase substrate selection (2019), J. Am. Chem. Soc., 141, 12974-12978 .
[Liu 2019] Liu, L.; Li, L.; Ma, C.; Shi, Y.; Liu, C.; Xiao, Z.; Zhang, Y.; Tian, F.; Gao, Y.; Zhang, J.; Ying, W.; Wang, P.G.; Zhang, L. O-GlcNAcylation of Thr12/Ser56 in short-form O-GlcNAc transferase (sOGT) regulates its substrate selectivity (2019), J. Biol. Chem., 294, 16620-16633 .